Biogenic amine synthesis
Organism: Mus musculus. WikiPathways WP522.
This pathway was inferred from Homo sapiens pathway WP550(r21838)] with a 53% conversion rate.
Classified as: biogenic amine biosynthetic pathway

Biogenic amines are one of two broad classes of classical neurotransmitters (the other being amino acids) and include: acetylcholine, serotonin, histamine, and the catecholamines epinephrine, norepinephrine, and dopamine. 

Source: http://www.whatislife.com/reader2/Metabolism/pathway/Neurotransmitter.html

Interactions (the order is not curated; it follows the arrows of the diagram):
1. Phenylalanine is converted to Tyrosine (catalysed by Pah)
2. Tyrosine is converted to L-Dopa (catalysed by Th)
3. L-Dopa is converted to Dopamine (catalysed by Ddc)
4. Dopamine is converted to Norepinephrine (catalysed by Dbh)
5. Dopamine leads to degradation (also taking part, side not shown in the drawing: Norepinephrine, Epinephrine; catalysed by (Comt1, Maoa); dashed line)
6. Norepinephrine is converted to Epinephrine (catalysed by Pnmt)
7. Tryptophan is converted to 5-Hydroxy-tryptophan (catalysed by Tph1)
8. 5-Hydroxy-tryptophan is converted to Serotonin (catalysed by Ddc)
9. Serotonin is converted to Acetylserotonin (catalysed by Aanat)
10. Serotonin leads to degradation (catalysed by Maoa; dashed line)
11. Acetylserotonin is converted to Melatonin (catalysed by ASMT)
12. L-Glutamic acid is converted to GABA (catalysed by (Gad2, Gad1))
13. Histidine is converted to Histamine (catalysed by (Ddc, Hdc))
14. Choline is converted to Acetylcholine (catalysed by Chat)
15. Acetylcholine leads to degradation (catalysed by Ache; dashed line)

Genes and proteins (15): Gad2, Ddc, Tph1, Hdc, Dbh, Th, Pnmt, Ache, Comt, Pah, Chat, Aanat, Gad1, Maoa, Asmt

Metabolites: Choline (HMDB0000097), Epinephrine (HMDB0000068), 5-Hydroxy-tryptophan (HMDB0000472), Acetylserotonin (HMDB0001238), GABA (HMDB0000112), L-Dopa (HMDB0000181), Histidine (HMDB0000177), Dopamine (HMDB0000073), Acetylcholine (HMDB0000895), Tyrosine (HMDB0000158), Serotonin (HMDB0000259), Phenylalanine (HMDB0000159), Melatonin (HMDB0001389), L-Glutamic acid (HMDB00148), Tryptophan (HMDB0000929), Norepinephrine (HMDB0000216), Histamine (HMDB0000870)

Diagram labels: Synthesis pathways for biogenic amines follow solid arrows through enzymatic steps, while degradation steps follow dashed arrows.
References:
- Purves, Dale et al. (2001) Neuroscience http://www.ncbi.nlm.nih.gov/bookshelf/br.fcgi?book=neurosci&part=A405.